Relations of Homo sapiens USP46 in Comparative Toxicogenomics Database, through Pathway Commons
Pathway Commons computed the links between genes from records about chemicals. Many just mean that two genes share a chemical or a treatment in the cited papers.

USP46 has its state changed by AQP7 [PMID 11972053, 32406909]; AQP9 [PMID 11972053, 19341753, 32406909]; AS3MT [PMID 28537708, 32406909]; CTSL [PMID 23968587, 32406909]; GSTO1 [PMID 16930657, 32406909]; PNP [PMID 12928150, 19248796, 32406909]; SLCO1B1 [PMID 16479312, 32406909].
USP46 is affected by aflatoxin B1 [PMID 27153756, 30157460]; all-trans-retinoic acid [PMID 33167477]; arsenite(3-) [PMID 32406909]; benzo[a]pyrene [PMID 27901495]; bisphenol A [PMID 25181051, 29275510]; calcitriol [PMID 14996990]; carbamazepine [PMID 25979313]; cobalt dichloride [PMID 19320972]; methyl methanesulfonate [PMID 23649840]; methylmercury chloride [PMID 28001369]; piroxicam [PMID 21858171]; quercetin [PMID 21632981]; testosterone [PMID 33359661]; valproic acid [PMID 23179753, 25192806, 25979313, 28001369, 29154799].
USP46 is in a complex with G3BP1.